Prdm16: innate immunity interactions
Curated in InnateDB. Organism: Mus musculus.

- Complex of 3 interactors (physical association). anti tag coimmunoprecipitation, brown preadipocyte, PMID 17618855
- Prdm16 interacts with Med1 (physical association). anti tag coimmunoprecipitation, brown adipose tissue, PMID 25644604